Regulated entity: TIE1
Type: protein
Organism: Homo sapiens
Identifier: P35590
Protein name: Tyrosine-protein kinase receptor Tie-1

Curated causal relations that act on it:
- ANGPT1 (Angiopoietin-1) up-regulates TIE1 by binding.
  Evidence (PMID 11172728; Homo sapiens): We reasoned that there may be cooperative interactions among the angiopoietins (i.e., ligands for tie2) and tie1, the orphan receptor.
- TEK (Angiopoietin-1 receptor) up-regulates the activity of TIE1 by phosphorylation.
  Evidence (PMID 15851516; Homo sapiens): Thus, Tie2 was able to induce Tie1 phosphorylation. When cotransfected, Tie2 formed heteromeric complexes with Tie1, enhanced Tie1 activation, and induced phosphorylation of a kinase-inactive Tie1 in a ligand-dependent manner.